# ACVRL1+BMPR2
Organism: Homo sapiens
Identifier: complex of P37023_Q13873

Regulation collected from pathway and interaction resources:
BMP10 (Bone morphogenetic protein 10) activates ACVRL1+BMPR2 [CellChatDB, CellPhoneDB, DLRP, HPMR, ICELLNET, KEGG-MEDICUS; PMID 25620979, 26893264, 16049014, 27252362, 17878607]
GDF2 (Growth/differentiation factor 2) activates ACVRL1+BMPR2 [CellChatDB, CellPhoneDB, ICELLNET, KEGG-MEDICUS; PMID 26893264, 27252362, 22710174, 27481709]
Signalling regulators without a cited paper, each activates ACVRL1+BMPR2: ENG [CellChatDB-cofactors, KEGG-MEDICUS]

Intercellular roles and location: cell surface, extracellular, plasma membrane, plasma membrane transmembrane, receptor, transmembrane